COQ8B
Organism: Homo sapiens
Identifier: Q96D53
Protein name: Atypical kinase COQ8B, mitochondrial

Regulation collected from pathway and interaction resources:
AR (Androgen receptor) regulates transcription of COQ8B [HTRIdb; PMID 20610535]
STAT1 (Signal transducer and activator of transcription 1-alpha/beta) regulates transcription of COQ8B [ENCODE-proximal, PAZAR; PMID 17558387]

Intercellular roles and location: intracellular, plasma membrane, receptor, transmembrane